A compound

## Properties
  Formula: C14H22NO13PR2(C5H8O6PR)n

## Reactions
  ATP + L-Aspartate + tRNA(Asn) <=> AMP + Diphosphate + this compound (R03647, EC 6.1.1.23)
  L-Asparaginyl-tRNA(Asn) + L-Glutamate + Orthophosphate + ADP <=> this compound + L-Glutamine + ATP + H2O (R04212, EC 6.3.5.6)

## Pathways
  Aminoacyl-tRNA biosynthesis (map00970)

This compound is L-Aspartyl-tRNA(Asn).
KEGG compound C06113
Also called: Asp-tRNA(Asn); Aspartyl-tRNA(Asn)

## Cross-references
  PubChem: 8375
  ChEBI: 29151
